Pathway: sulfite reduction
Organism: Shewanella oneidensis (strain ATCC 700550 / JCM 31522 / CIP 106686 / LMG 19005 / NCIMB 14063 / MR-1)

Class: Sulfur metabolism

Member: Dissimilatory sulfite reductase SirA, gene sirA (SO_0479), UniProt Q8EJI6, EC 1.8.99.-
  [protein]-disulfide + hydrogen sulfide + 2 A + 3 H2O = [protein]-dithiol + sulfite + 2 AH2 + H(+) [RHEA:51676] PMID:21199252
  Cofactors: Cu(+), heme c
  Location: Periplasm
  Evidence for the pathway: curator inference
